ZNF665: innate immunity interactions
Curated in InnateDB. Organism: Homo sapiens.

LYL1 interacts with ZNF665 (physical association; ZNF665 dna). chromatin immunoprecipitation array, lymphocyte, chronic myeloid leukemia cell line, PMID 18160048
ZNF665 interacts with CREB1 (physical association; ZNF665 dna). chromatin immunoprecipitation array, lymphocyte, chronic myeloid leukemia cell line, PMID 18160048